GMIP
Organism: Homo sapiens
Identifier: Q9P107
Protein name: GEM-interacting protein

Regulation collected from pathway and interaction resources:
Binding partners, no direction known: GEM [HPRD, Lit-BM-17; PMID 12093360]

Intercellular roles and location: intracellular